Organism: Homo sapiens
Source: UniProt tissue, tissue

Members (7):
GOLGA5, MAGEC2, PFN4, SLC26A8, SPATA4, TCP10L, TRIM27

Category: Seminiferous tubules